A glycan

Properties:
  Mass: 789.7
  Composition: (Gal)1 (GalNAc)1 (GlcNAc)2

Name of this glycan: (Gal)1 (GalNAc)1 (GlcNAc)2
KEGG glycan G08077

Cross-references:
  CCSD
  GlyTouCan: G17843DM
  JCGGDB: JCGG-STR013701
